One subsystem of iAM_Pc455, a genome-scale metabolic model of Plasmodium cynomolgi strain B: 2 reactions and 2 genes.
The model file names no subsystems; reactions are grouped by the subsystem or pathway that their identifiers have in BiGG, VMH, KEGG or MetaCyc, so a group may be only a fragment of its pathway.

1. Hexokinase (D-glucosamine:ATP), EC 2.7.1.1, 2.7.1.8
   ATP + D-Glucosamine -> ADP + D-Glucosamine 6-phosphate + H+  (cytosol)
   Genes: PCYB_113380

2. CHTNASE
   Chtn c + 2 H2O -> 3 N-Acetyl-D-glucosamine  (cytosol)
   Genes: PCYB_011010

Subsystem: Aminosugar metabolism